Regulon: RplT regulon
Species: Escherichia coli K-12 MG1655
Database: RegulonDB 14.5
Regulator type: regulator
Targets: 2 genes (0 activated, 2 repressed, 0 both)
Sequences: binding site in capitals, flanks in lower case

Regulated transcription units and genes:
- rpmI-rplT: rpmI, 50S ribosomal subunit protein L35; rplT, 50S ribosomal subunit protein L20
    repressor, site caggtaaaacTCCGCAGCCTGATTCGCTTTCTCGAAGAGGGTGATAAAGCCAAAATCACGCTGCGTTTCCGCGGTCGTGAGATGGCGCACCAGCAAATCGGTATGGAAGTGCTTAATCGCGTGAAAGACGATTTGCAAGAACTGGCAGTGGTCGAATCCTTCCCAACGAAGATCGAAGGCCGCCAGATGATCATGGTGCTCGCTCCTAAGAAGAAACAGTAAGGCCTTCAAGTAGCACTGTCTGTGGAGCCTTCGGGCTTCACAGGCTTTGTTCGCCTTTGTTTCGTTTATTAACAATGCGAAGTGGAAGTTATTAAAATGCCAaaaattaaga at -151.5 from the first gene; strong evidence (inferred from expression pattern; site mutation). PMID 1453449, 18037435, 2191140, 8628231, 8861967
